A compound

Properties
Formula: C28H48O
Exact mass: 400.3705
Mol weight: 400.68

Classification
Lipids > ST  Sterol lipids > ST01 Sterols > ST0101 Cholesterol and derivatives
Phytochemical compounds > Terpenoids > Steroids > Cholestane

Name of this compound: Pollinastanol
KEGG compound C08833

Cross-references
CAS: 1912-66-9
PubChem: 11026
KNApSAcK: C00003665
NIKKAJI: J20.419F
